Pathway figure: Pharmacokinetics and Pharmacological Activities of Berberine in Diabetes Mellitus Treatment
Paper: Pharmacokinetics and Pharmacological Activities of Berberine in Diabetes Mellitus Treatment. Yunfeng Han, et al. Evid Based Complement Alternat Med. 2021;2021:9987097. PMC8405293, F3
Automatic matches of the figure's words to Homo sapiens gene names (unchecked): IL6, TNF, PTGS2, IL18, NFKB1, ICAM1, ICAM2, ICAM3, ICAM4, ICAM5, NOS2, ISYNA1, CCL2, SOD1, SOD2, SOD3, AKT1, AKT2, AKT3, PIK3CA, PIK3CB, PIK3CD, PIK3CG, PIK3R3, PIK3R4, PIK3R5, PIK3R6, PIK3R1, PIK3R2

Caption: Mechanistic aspects of the antioxidant and anti-inflammatory action of BBR (↑ = increase or improve; ↓ = decrease or inhibit; the blue rectangle represents the related pathway mechanism of inflammatory response; the green rectangle represents the related pathway mechanism of oxidative stress; and the orange color represents the related pathway mechanism of inflammatory response and oxidative stress).
